Interferon-alpha/beta receptor beta chain (gene IFNAR2, UniProt Q95141, BMDBP02592)

Organism: Bos taurus
Type: enzyme
Specific function: Associates with IFNAR1 to form the type I interferon receptor. Receptor for interferons alpha and beta. Involved in IFN-mediated STAT1, STAT2 and STAT3 activation. Mediates signal transduction via its association with the TYR kinase, JAK1.

Associated metabolites
L-Tyrosine